EC 3.1.7.11: geranyl diphosphate diphosphatase

Reaction catalysed:
- (2E)-geranyl diphosphate + H2O = (2E)-geraniol + diphosphate
Other names: geraniol synthase; geranyl pyrophosphate pyrophosphatase
Comments:
- Isolated from Ocimum basilicum (basil) and Cinnamomum tenuipile (camphor tree).
- Geraniol is labeled when formed in the presence of [(18)O]H2O.
- Thus mechanism involves a geranyl cation.
- Neryl diphosphate is hydrolyzed more slowly.
- May be the same as EC 3.1.7.3.
Class: Hydrolases (EC 3.-.-.-) > Acting on ester bonds (EC 3.1.-.-) > Diphosphoric monoester hydrolases (EC 3.1.7.-)
Rhea reactions: (2E)-geranyl diphosphate + H2O = (2E)-geraniol + diphosphate (RHEA:32679)
Cofactors recorded on its proteins: Mg(2+) (13), Mn(2+) (9)
Pathways recorded on its proteins:
- Secondary metabolite biosynthesis; terpenoid biosynthesis (10)
- Plant hormone biosynthesis; gibberellin biosynthesis (1)
- Terpene metabolism; oleoresin biosynthesis (1)

Swiss-Prot proteins (14 in 10 organisms):
- Cananga odorata (Ylang-ylang tree) (Uvaria odorata): TPS4 (A0A7G5KLV3)
- Cinnamomum tenuipile (Alseodaphne mollis): GerS (Q8GUE4)
- Matsumurasca onukii (Tea green leafhopper) (Empoasca onukii): TPS (A0A7D0AGU9)
- Ocimum basilicum (Sweet basil): GES (Q6USK1)
- Origanum vulgare (Wild marjoram): TPS4 (E2E2N7)
- Perilla frutescens (Beefsteak mint) (Perilla ocymoides): Q308N0, Tps-5073G30 (C0KWV6)
- Perilla frutescens var. hirtella (Perilla citriodora) (Perilla setoyensis): Tps-C (Q4JHG3), Tps-5031G8 (C0KWV4)
- Pinus banksiana (Jack pine) (Pinus divaricata): TPS-Aterp (R9QMR5)
- Psilocybe cubensis (Psychedelic mushroom) (Stropharia cubensis): cubC (A0A8H7XP09), cubD (A0A8H8CFI5), cubE (A0A8H7XQ49)
- Zea mays (Maize): TPS1 (Q84ZW8)
